Automatic matches of the figure's words to Homo sapiens gene names (unchecked): VEGFA, VEGFB, PIGF

Caption: New molecules targeting angiogenesis and crosstalks between angiogenesis and tumor microenvironment. Simplified and schematic view of how multiple cells contribute to the VEGF and PlGF pool in the tumor microenvironment. The tumor microenvironment (TME) consists of soluble molecules, immune, nonimmune fibroblastic, vascular, and malignant cells that interact in a paracrine and autocrine fashion to promote cancer growth and metastasis. Hypoxia is the most potent stimulus for inducing the main angiogenic factors, VEGF and PlGF. Myeloid derived suppressor cells (MDSCs) might confer resistance to therapies that target VEGF by secreting additional proangiogenic factors and specifically by expressing VEGFR-1 (also known as FLT1). PlGF signals directly through VEGFR-1 in various cell types, including endothelial cells, angiogenesis-competent myeloid progenitors, macrophages, and tumour cells and thereby promotes tumour growth and the formation of the premetastatic niche. A substantial fraction of tumours is resistant or escapes antiangiogenic inhibitors that target VEGF-A signalling (bevacizumab) through therapy-induced injury, metabolic changes, inflammation, and possibly expansion of MDSCs. Differently from other antiangiogenic drugs, aflibercept targeting PlGF should reduce the source of the compensatory upregulation of angiogenic factors by inhibiting immune cells recruitment and/or polarization and the release of angiogenic factors by tumour and vascular cells. Regorafenib is a multikinase inhibitor against selected tyrosine kinases and signal transduction VEGFR2-3/RAF/MEK/ERK pathway.
Paper: Targeting Angiogenesis and Tumor Microenvironment in Metastatic Colorectal Cancer: Role of Aflibercept. Guido Giordano, et al. Gastroenterol Res Pract. 2014;2014:526178. PMC4130202, F2
Pathway figure: New molecules targeting angiogenesis and crosstalks between angiogenesis and tumor microenvironment
